Possible Homo sapiens genes, matched automatically to the figure's text: IL6, IRF6, CD14, NDUFA2, MAPK8, MAPK9, MAPK10, CRK, MAPK14, MAPK1, AIMP2, GRAP2, AHSA1, POLDIP2, MAPK11, MAPK12, MAPK13, EPHB2, MAPK3, TLR4, RELA, SYT1, GORASP1, WNK1, NFKB1, CD40, ARHGEF7, ASCC1, H3P40

Caption: The anti-inflammatory pathways of D. moldavica in LPS-stimulated RAW 264.7 macrophages.
Paper: Dracocephalum moldavica Ethanol Extract Suppresses LPS-Induced Inflammatory Responses through Inhibition of the JNK/ERK/NF-κB Signaling Pathway and IL-6 Production in RAW 264.7 Macrophages and in Endotoxic-Treated Mice. Kyeong-Min Kim, et al. Nutrients. 2021 Dec;13(12):4501. PMC8706341, F6
Pathway figure: Dracocephalum moldavica Ethanol Extract Suppresses LPS-Induced Inflammatory Responses through Inhibition of the JNK/ERK/NFKB Signaling Pathway and IL-6 Production in RAW 264.7 Macrophages and in Endotoxic-Treated Mice
